MNXR167521: reaction in the MetaNetX namespace

Reaction: N-(acetyl)-sphing-4-enine + 1-hexadecanoyl-2-(5Z,8Z,11Z,14Z-eicosatetraenoyl)-sn-glycero-3-phosphocholine = 1-hexadecanoyl-sn-glycero-3-phosphocholine + 1-(5Z,8Z,11Z,14Z)-eicosatetraenoyl-N-(acetyl)-sphing-4-enine
Mass and charge balanced.

The same reaction in each source database:
- Rhea 38771: 1-hexadecanoyl-2-(5Z,8Z,11Z,14Z-eicosatetraenoyl)-sn-glycero-3-phosphocholine + N-(acetyl)-sphing-4-enine = 1-(5Z,8Z,11Z,14Z)-eicosatetraenoyl-N-(acetyl)-sphing-4-enine + 1-hexadecanoyl-sn-glycero-3-phosphocholine
